Left side:
- D-histidine [D-histidine zwitterion] (inside): CHEBI:142967; formula C6H9N3O2, charge 0; SMILES [NH3+][C@H](Cc1c[nH]cn1)C(=O)[O-]
- L-ornithine [L-ornithinium(1+)] (outside): CHEBI:46911; formula C5H13N2O2, charge 1; SMILES [NH3+]CCC[C@H]([NH3+])C(=O)[O-]
- H(+) [hydron] (inside): CHEBI:15378; formula H, charge 1; SMILES [H+]
Right side:
- D-histidine [D-histidine zwitterion] (outside): CHEBI:142967; formula C6H9N3O2, charge 0; SMILES [NH3+][C@H](Cc1c[nH]cn1)C(=O)[O-]
- L-ornithine [L-ornithinium(1+)] (inside): CHEBI:46911; formula C5H13N2O2, charge 1; SMILES [NH3+]CCC[C@H]([NH3+])C(=O)[O-]
- H(+) [hydron] (outside): CHEBI:15378; formula H, charge 1; SMILES [H+]
Reaction SMILES (left to right): [NH3+][C@H](CC1=CNC=N1)C(=O)[O-].[NH3+]CCC[C@H]([NH3+])C(=O)[O-].[H+]>>[NH3+][C@H](CC1=CNC=N1)C(=O)[O-].[NH3+]CCC[C@H]([NH3+])C(=O)[O-].[H+]
Status: approved, transport across a membrane, chemically balanced.

Enzymes curated in Swiss-Prot (1 proteins, 1 organisms):
- Homo sapiens (Human): SLC25A2, Mitochondrial ornithine transporter 2 (Q9BXI2; experimental; PMID:12807890)

Literature: PMID:12807890

These participants make up RHEA:73479: D-histidine(in) + L-ornithine(out) + H(+)(in) = D-histidine(out) + L-ornithine(in) + H(+)(out)
